Possible Homo sapiens genes, matched automatically to the figure's text: FOXM1, OGT, OGA, MDM2

Caption: a Qualitative Biological Regulatory Network (BRN) of Hexosamine Biosynthetic Pathway (HBP) intersection with PI3K-mTOR-Myc signaling and P53-MDM2 signalling axis. b CTL observations used in [] to generate dynamic model in the form of stategraph (as shown in Fig. b. a HBP intersection is shown with PI3K-mTOR-Myc siganling nd P53-MDM2 signalling axis. The increased flux of HBP is responsible for hyper O-GlcNAcylation which is implicated in several types of cancers. HBP generates UDP-GlcNAC (Urdine diphosphate N-acetylglucosamine) which is consumed by OGT. Hyper O-GlcNAcylation of CMyc triggers PI3K-mTOR-MYC signalling axis which is involved in cross talk with Forkhead box M1 (FoxM1). FoxM1 is further regulated by OGT. The qualitative BRN shows interconnections of important entities. The nodes/circles represent biological entities whereas interactions between two entities are represented with arrows. There are two types of interactions: activations (labelled with pointed green arrows) and inhibitions (labelled with blunt red arrows). The weight of the arrows indicate threshold of interaction. (see Definition 1). b Three CTL observations used in [] are listed. These CTL observations are used by parallel SMBioNet implementation for estimation of parameters
Paper: Parameter estimation of qualitative biological regulatory networks on high performance computing hardware. Muhammad Tariq Saeed, et al. BMC Syst Biol. 2018;12:146. PMC6311083, F4
Pathway figure: Qualitative Biological Regulatory Network (BRN) of Hexosamine Biosynthetic Pathway (HBP) intersection with PI3K-mTOR-Myc signaling and P53-MDM2 signalling axis
